MNXR96100: E L-alanine-alpha-keto acid aminotransferase

Reaction: L-alanine + oxaloacetate = L-aspartate + pyruvate
Mass and charge balanced.
Compounds:
- L-alanine (MNXM1105732; chebi:57972), C3H7NO2, charge 0, SMILES C[C@H]([NH3+])C(=O)[O-]
- oxaloacetate (MNXM46; chebi:16452), C4H2O5, charge -2, SMILES O=C([O-])CC(=O)C(=O)[O-]
- L-aspartate (MNXM1364497; chebi:29991), C4H6NO4, charge -1, SMILES [NH3+][C@@H](CC(=O)[O-])C(=O)[O-]
- pyruvate (MNXM23; chebi:15361), C3H3O3, charge -1, SMILES CC(=O)C(=O)[O-]
EC numbers: 2.6.1.12 (alanine--oxo-acid transaminase)

The same reaction in each source database:
- BiGG ASPTA6 (E L-alanine-alpha-keto acid aminotransferase): L-Aspartate + Pyruvate = L-Alanine + Oxaloacetate
- KEGG R00400 (L-alanine:oxaloacetate aminotransferase): L-Alanine + Oxaloacetate <=> Pyruvate + L-Aspartate
- Rhea 77347: oxaloacetate + L-alanine = L-aspartate + pyruvate
- ModelSEED rxn00282 (L-alanine:oxaloacetate aminotransferase; R00400): Oxaloacetate + L-Alanine = Pyruvate + L-Aspartate
